A KEGG ortholog group

The ortholog described above: outer membrane protein X
KEGG ortholog K11934
Symbol: ompX

Genes in model organisms:
Escherichia coli K-12 MG1655: ompX
